MRPL23 (SGD:S000005676)
GO-CAM causal activity model. Organism: Saccharomyces cerevisiae S288C.

Annotated activities:
- MRPL23 acts in mitochondrial translation [curator inference: PMID 12392552]
- MRPL23 has structural constituent of ribosome [direct assay: PMID 9151978]
Other statements:
- MRPL23 (located in mitochondrion) [high throughput direct assay: PMID 24769239]
- MRPL23 (part of mitochondrial large ribosomal subunit) [direct assay: PMID 12392552]